MNXR112833: glutathione-S-transferase

Reaction: H(+) (MNXM1) + glutathione (MNXM490899) + aflatoxin B1 exo-8,9-epoxide (MNXM8257) = Aflatoxin B1exo-8,9-epoxide-GSH (MNXM94371)
Mass and charge balanced.
EC numbers: 2.5.1.18 (glutathione transferase)

The same reaction in each source database:
- KEGG R09409 (glutathione-S-transferase): Aflatoxin B1-exo-8,9-epoxide + Glutathione <=> Aflatoxin B1exo-8,9-epoxide-GSH
- ModelSEED rxn16246 (glutathione-S-transferase; R09409): GSH + Aflatoxin B1-exo-8,9-epoxide = Aflatoxin B1exo-8,9-epoxide-GSH
- VMH HMR_7022: h + Reduced glutathione + aflatoxin B1 exo-8,9-epoxide => Aflatoxin B1Exo-8,9-Epoxide-Gsh
